eye development enabled by cyp19a1b Drer
Organism: Danio rerio
Type: Gene Ontology causal activity model
Gene products: cyp19a1b

Activities:
1. activity of cyp19a1b [mutant phenotype: PMID 41407153]
   part of: retina layer formation [PMID 41407153]

2. activity of cyp19a1b [mutant phenotype: PMID 41407153]
   part of: eye development [PMID 41407153]